KCMF1 (potassium channel modulatory factor 1)
Signalling relations curated in SPIKE. Organism: Homo sapiens.

- Upstream: MYC activates (+) KCMF1 by transcription regulation. MYC putative target genes [Zeller 2006, PMID 17093053]